2-(hydroxylamino)benzoyloctanoate (cpd32797) in ModelSEED biochemistry

formula C16H23NO3, charge 0, mass 277.363; SMILES CCCCCCCC(=O)CC(=O)c1ccccc1NO; InChIKey UUSKXLWDKYIARK-UHFFFAOYSA-N

MetaCyc CPD-19119

Formed in:
- H+ + 2-(hydroxylamino)benzoylacetate + Octanoylated-PqsC <=> CO2 + L-Cysteine-Desulfurases + 2-(hydroxylamino)benzoyloctanoate (rxn43949)
Consumed in:
- 2-(hydroxylamino)benzoyloctanoate <=> H2O + 2-Heptyl-4-hydroxyquinoline-N-oxide (rxn46325)